Pathway figure: Model of Cmpd1-mediated modulation of Stat3 signaling and the role of the MEK-Erk1/2 pathway and Cmpd1-dependent induction of mTOR, p38, Akt, Hsp27, and Src signaling in human glioma cells
Paper: A Resveratrol Analogue Promotes ERKMAPK–Dependent Stat3 Serine and Tyrosine Phosphorylation Alterations and Antitumor Effects In Vitro against Human Tumor Cells. Zachary L. Chelsky, et al. Mol Pharmacol. 2015 Sep;88(3):524-533. PMC4551051, F6
Possible Homo sapiens genes, matched automatically to the figure's text: MAP2K2, STAT3, MAP2K1

Caption: Model of Cmpd1-mediated modulation of Stat3 signaling and the role of the MEK-Erk1/2 pathway and Cmpd1-dependent induction of mTOR, p38, Akt, Hsp27, and Src signaling in human glioma cells. Cmpd1 mediates inhibition of Stat3 tyrosine phosphorylation (pY705Stat3) and Stat3-dependent gene transcription in parallel with the upregulation of pS727Stat3, which is dependent on MEK-Erk1/2 induction, and Cmpd1 further upregulates mTOR(pS2448), p38 (pT180/Y182), Akt (pS473), Hsp27 (pS78/82), and Src (pY416) induction in glioma U251MG cells. ?, not definitively determined; ↑, induction; ↓, suppression.
